Relations of Homo sapiens GLRA4 in Comparative Toxicogenomics Database, through Pathway Commons

GLRA4 is affected by aflatoxin B1 [PMID 27153756]; benzo[a]pyrene [PMID 27901495]; triclosan [PMID 30510588].